# TLE2
Type: protein
Organism: Homo sapiens
Identifier: Q04725
Protein name: Transducin-like enhancer protein 2

Curated causal relations that act on it:
1. PHF12 (PHD finger protein 12) up-regulates the activity of TLE2 by binding.
  Evidence (PMID 11390640; Homo sapiens, HEK-293 cell): We have cloned and characterized a new member of the PHD zinc finger family called Pf1 that interacts with two global transcription corepressors: mSin3A and TLE. Pf1 interacts with TLE. The Groucho/TLE proteins are members of an abundant corepressor family, and we hypothesized that Pf1 might interact with TLE family members. Together, these data suggest that in the absence of interactions with mSin3A, Gal4-Pf1 (102–273 L212P/A216P)-dependent repression can be attributed to interaction with endogenous TLE.